Organism: Escherichia coli K-12 MG1655
Source: CoryneRegNet 7

Activated targets (2):
Operon starting at b2464
  - talA (b2464), transaldolase A: site CTTTCACGTAACGTTCAC, experimental (RegulonDB)
Operon starting at b4397
  - creD (b4400), putative inner membrane protein CreD: site ACTTCACCGTCACTTCAC, experimental (RegulonDB)

Repressed targets (3):
Operon starting at b4034
  - malG (b4032), maltose ABC transporter membrane subunit MalG: experimental (RegulonDB)
  - malE (b4034), maltose ABC transporter periplasmic binding protein: site GTGAAGTGCTCGTGAAAA, experimental (RegulonDB)
  - malF (b4033), maltose ABC transporter membrane subunit MalF: experimental (RegulonDB)

Regulon: creB regulon
Regulator gene: b4398, DNA-binding transcriptional regulator CreB
